Organism: Homo sapiens
Category: Drug Action

Compounds and other labels in the diagram:
Metocurine

Pathway: Metocurine Drug Metabolism Action Pathway (PW145382)